Reaction: PMF (MNXM01) [side 1] + phosphate (MNXM9) [side 1] = PMF (MNXM01) [side 2] + phosphate (MNXM9) [side 2]
Mass and charge balanced. Transport between compartments.

The same reaction in each source database:
- BiGG: H+ [mitochondrion] + Phosphate [mitochondrion] = H+ [cytosol] + Phosphate [cytosol]
- BiGG: H+ [nucleus] + Phosphate [nucleus] = H+ [cytosol] + Phosphate [cytosol]
- BiGG: H+ [peroxisome] + Phosphate [peroxisome] = H+ [cytosol] + Phosphate [cytosol]
- BiGG: H+ [cytosol] + Phosphate [cytosol] = H+ [extracellular] + Phosphate [extracellular]
- BiGG: H+ [cytosol] + Phosphate [cytosol] = H+ [periplasm] + Phosphate [periplasm]
- BiGG: H+ [vacuole] + Phosphate [vacuole] = H+ [cytosol] + Phosphate [cytosol]
- BiGG: H+ [chloroplast] + Phosphate [chloroplast] = H+ [cytosol] + Phosphate [cytosol]
- BiGG: H+ [f] + Phosphate [f] = H+ [cytosol] + Phosphate [cytosol]
- MetaCyc: H+ [outside] + phosphate [outside] <=> H+ [inside] + phosphate [inside]
- Rhea: phosphate(in) + H(+)(in) = phosphate(out) + H(+)(out)
- ModelSEED: Phosphate [outside] + H+ [outside] = Phosphate [inside] + H+ [inside]
- ModelSEED: Phosphate [inside] + H+ [inside] = Phosphate [outside] + H+ [outside]
- VMH: h [cytosol] + hydrogenphosphate [cytosol] => h [peroxisome] + hydrogenphosphate [peroxisome]
- VMH: h [i] + hydrogenphosphate [i] => h [mitochondrion] + hydrogenphosphate [mitochondrion]
- VMH: h [extracellular] + hydrogenphosphate [extracellular] => h [cytosol] + hydrogenphosphate [cytosol]
- VMH: h [periplasm] + hydrogenphosphate [periplasm] => h [cytosol] + hydrogenphosphate [cytosol]

Names: Phosphate transporter mitochondrial; Phosphate nuclear transport via proton symport; Phosphate peroxisomal transport via proton symport; Phosphate reversible transport via symport; Phosphate reversible transport via symport (periplasm); Phosphate vacuolar transport via proton symport; Phosphate transport, chloroplast; Phosphate transport, periplasm; phosphate:proton symport; Inorganic phosphate transporter; PHO84; TRANS-RXN-114.cp; phosphate carrier protein; phosphate reversible transport via symport; phosphate transport in/out via proton symporter; phosphate transport via proton symport; phosphate transporter; phosphatereversibletransportviasymport; Mitochondrial phosphate carrier protein; MIR1; phosphate nuclear transport via proton symport; PIt2n; phosphate peroxisomal transport via proton symport; PIt2p; phosphate vacuolar transport via proton symport; PIt2v; R_PItg
EC numbers: 2.A.20.-.-
Source identifiers: BiGG PIt2m, BiGG PIt2n, BiGG PIt2p, BiGG PIt2r, BiGG PIt2rpp, BiGG PIt2v, BiGG PIt_h, BiGG PItf, MetaCyc TRANS-RXN-114, Rhea 29939, ModelSEED rxn05312, ModelSEED rxn09120, ModelSEED rxn09723, ModelSEED rxn09811, ModelSEED rxn09833, ModelSEED rxn09872, ModelSEED rxn34261, VMH HMR_5344, VMH PIt2mi, VMH PIt2r, VMH PIt6b, VMH PIt6bi, VMH PIt6bipp, VMH PIt6bpp
MetaNetX MNXR102872
